ER Quality Control Compartment (ERQC)

Organism: Homo sapiens
Source: Reactome R-HSA-901032; GO: endoplasmic reticulum mannose trimming (GO:1904380)

Proteins that are released from the CNX or CRT complex with folding defects accumulate in a compartment of the ER called ERQC (Kamhi-Nesher et al. 2001). Here, the enzymes UGGG1 or UGGG2 are able to recognize glycoproteins with minor folding process and re-add the glucose on the alpha,1,3 branch; this is a signal for the transport of these glycoproteins back to the ER, where they can interact again with CNX or CRT in order to achieve a correct folding. At the same time that the glycoprotein is in the ERQC, the enzyme ER mannosidase I progressively removes the mannoses at positions 1A, 2A, B, C on N-glycans; when the mannose on 1A is trimmed, UDP-Glc:glycoprotein glucosyltransferases 1 and 2 (UGGT1 and 2) are no longer able to re-add the glucose, and therefore the protein is destined for ERAD. Glycoproteins subject to endoplasmic reticulum-associated degradation (ERAD) undergo reglucosylation, deglucosylation, and mannose trimming to yield Man6GlcNAc2 and Man5GlcNAc2. These structures lack the mannose residue that is the acceptor of glucose transferred by UGGT1 and 2. For years it has been thought that the removal of the mannose in position B of the N-glycan was the signal to direct proteins to degradation. However, this mechanism has been described better by Avezov et al (Avezov et al. 2008) and it has been demonstrated that even glycoproteins with Man8 or Man7 glycans can be re-glucosylated and interact again with CNX or CRT (for a review on this topic, see Lederkremer 2009 and Maattanen P et al, 2010).
PMID: 18003979, 20347046, 11408579, 19616933

Parent pathway: Calnexin/calreticulin cycle

Steps in order:

Step 1. Trimming of the terminal mannose on the B branch
Equation: (un)folded protein:(GlcNAc)2 (Man)9 + H2O -> Man + unfolded protein:(GlcNAc)2 (Man)8b
Takes place in: endoplasmic reticulum quality control compartment
Enzyme or catalyst: MAN1B1,EDEM2, mannosyl-oligosaccharide 1,2-alpha-mannosidase activity (EC 3.2.1.113)
The enzyme ER Man I can slowly trim up to four of the mannoses on the N-glycan on unfolded proteins accumulated in the ER. This step describes the removal of the mannose in the B position (Gonzalez et al. 1999, Karaveg et al. 2005, Avezov et al. 2008). The ER degradation-enhancing alpha-mannosidase-like protein 2 (EDEM2) is also able to hydrolyse the alpha-1,2-mannose from (GlcNAc)2 (Man)9 to form (GlcNAc)2 (Man)8b (Ninagawa et al. 2014).
Where:
  (un)folded protein:(GlcNAc)2 (Man)9 = complex of (GlcNAc)2 (Man)9, unfolded protein
  (GlcNAc)2 (Man)9 = N-{alpha-Man-(1->3)-[alpha-Man-(1->2)-alpha-Man-(1->6)]-alpha-Man-(1->6)-[alpha-Man-(1->6)-[alpha-Man-(1->2)-alpha-Man-(1->2)]-alpha-Man-(1->3)]-beta-Man-(1->4)-beta-GlcnAc-(1->4)-beta-GlcNAc}-L-Asn residue
  Man = D-mannopyranose
  unfolded protein:(GlcNAc)2 (Man)8b = complex of unfolded protein, (GlcNAc)2 (Man)8b
  (GlcNAc)2 (Man)8b = N(4)-{alpha-D-Manp-(1->2)-alpha-D-Manp-(1->2)-alpha-D-Manp-(1->3)-[alpha-D-Manp-(1->3)-[alpha-D-Manp-(1->2)-alpha-D-Manp-(1->6)]-alpha-D-Manp-(1->6)]-beta-D-Manp-(1->4)-beta-D-GlcpNAc-(1->4)-beta-D-GlcpNAc}-Asn residue
  MAN1B1,EDEM2 = any of EDEM2, MAN1B1
PMID: 15713668, 18003979, 10409699, 25092655
Follows, from another pathway: Incorrectly folded glycoproteins translocate to the ERQC (in Calnexin/calreticulin cycle)
Next: step 6
Leads on, in another pathway, to: Transport of glycoproteins with Man8 (or Man9) N-glycans to the Golgi (in Transport to the Golgi and subsequent modification)

Step 2. EDEM1,3 hydrolyse (GlcNAc)2 (Man)8b to (GlcNAc)2 (Man)5
Equation: 3 H2O + unfolded protein:(GlcNAc)2 (Man)8b -> 3 Man + unfolded protein:(GlcNAc)2 (Man)5
Takes place in: endoplasmic reticulum quality control compartment
Enzyme or catalyst: EDEM1,3, mannosyl-oligosaccharide 1,2-alpha-mannosidase activity (EC 3.2.1.113)
Proteins with major folding defects are extracted from futile folding cycles in the calnexin chaperone system and the ER Quality Control Compartment, and are translocated back to the cytosol for degradation. The ER degradation-enhancing alpha-mannosidase-like proteins 1 and 3 (EDEM1 and 3) can catalyse the sequential hydrolysis of (GlcNAc)2 (Man)8 to (GlcNAc)2 (Man)7-5. The products are recognised by quality control proteins and become targets for ER-associated degradation (ERAD) (Ninagawa et al. 2014, Hirao et al. 2006).
Where:
  unfolded protein:(GlcNAc)2 (Man)5 = complex of unfolded protein, (GlcNAc)2 (Man)5
  (GlcNAc)2 (Man)5 = N-{alpha-Man-(1->3)-[alpha-Man-(1->3)-[alpha-Man-(1->6)]-alpha-Man-(1->6)]-beta-Man-(1->4)-beta-GlcNAc-(1->4)-beta-GlcNac}-L-Asn residue
  EDEM1,3 = any of EDEM1, EDEM3
PMID: 25092655, 16431915
Next: step 3

Step 3. OS9:SEL1:ERAD E3 ligase:DERL2 ubiquitinates unfolded protein:(GlcNAc)2 (Man)9-5
Equation: unfolded protein:(GlcNAc)2 (Man)9-5 [endoplasmic reticulum quality control compartment] + ubiquitin [cytosol] -> Ub-unfolded protein:(GlcNAc)2 (Man)9-5 [endoplasmic reticulum quality control compartment]
Enzyme or catalyst: OS9:SEL1:ERAD E3 ligases:DERL2 [endoplasmic reticulum membrane], ubiquitin protein ligase activity (active unit: ERAD E3 ligases) (EC 2.3.2.-)
Proteins with major folding defects are extracted from futile folding cycles in the calnexin chaperone system and the ER Quality Control Compartment, and are translocated back to the cytosol for ER-associated degradation (ERAD). The N-glycan is used as a signal to distinguish proteins to be degraded, by direct binding to a ubiquitin ligase complex composed of, minimally, an E3 ubiquitin-protein ligase, protein sel-1 homolog 1 (SEL1L), derlin-2 (DERL2) and protein OS-9 (OS9) (Christianson et al. 2008, Bernasconi et al. 2008, Alcock & Swanton 2009; review Olzmann et al. 2013).
Where:
  unfolded protein:(GlcNAc)2 (Man)9-5 = any of (un)folded protein:(GlcNAc)2 (Man)9, unfolded protein:(GlcNAc)2 (Man)5, unfolded protein:(GlcNAc)2 (Man)8a, unfolded protein:(GlcNAc)2 (Man)8b, unfolded protein:(GlcNAc)2 (Man)8c
  unfolded protein:(GlcNAc)2 (Man)8a = complex of unfolded protein, (GlcNAc)2 (Man)8a
  (GlcNAc)2 (Man)8a = N(4)-{alpha-D-Man-(1->2)-alpha-D-Man-(1->3)-[alpha-D-Man-(1->2)-alpha-D-Man-(1->3)-[alpha-D-Man-(1->2)-alpha-D-Man-(1->6)]-alpha-D-Man-(1->6)]-beta-D-Man-(1->4)-beta-D-GlcNAc-(1->4)-beta-D-GlcNAc}-Asn residue
  unfolded protein:(GlcNAc)2 (Man)8c = complex of unfolded protein, (GlcNAc)2 (Man)8c
  (GlcNAc)2 (Man)8c = N(4)-{alpha-D-Man-(1->2)-alpha-D-Man-(1->2)-alpha-D-Man-(1->3)-[alpha-D-Man-(1->6)-[alpha-D-Man-(1->2)-alpha-D-Man-(1->3)]-alpha-D-Man-(1->6)]-beta-D-Man-(1->4)-beta-D-GlcNAc-(1->4)-beta-D-GlcNAc}-Asn residue
  ubiquitin = any of RPS27A(1-76), UBA52(1-76), UBB(1-76), UBB(77-152), UBB(153-228), UBC(1-76), UBC(77-152), UBC(153-228), UBC(229-304), UBC(305-380), UBC(381-456), UBC(457-532), UBC(533-608), UBC(609-684)
  Ub-unfolded protein:(GlcNAc)2 (Man)9-5 = complex of unfolded protein:(GlcNAc)2 (Man)9-5, ubiquitin
  OS9:SEL1:ERAD E3 ligases:DERL2 = complex of OS9, SEL1L, ERAD E3 ligases, DERL2
  ERAD E3 ligases = any of SYVN1(1-617), AMFR, RNF5, TRIM13, RNF103, RNF139, RNF185, MARCH6 (MARCHF6)
PMID: 23232094, 18417469, 19084021, 18264092
Next: step 4

Step 4. Ub-unfolded protein:(GlcNAc)2 (Man)9-5 translocates from ERQC to cytosol
Equation: Ub-unfolded protein:(GlcNAc)2 (Man)9-5 [endoplasmic reticulum quality control compartment] -> Ub-unfolded protein:(GlcNAc)2 (Man)9-5 [cytosol]
Proteins with major folding defects are extracted from futile folding cycles in the calnexin chaperone system and the ER Quality Control Compartment, and are translocated back to the cytosol for ER-associated degradation (ERAD). The N-glycan is used as a signal to distinguish proteins to be degraded, by direct binding to a ubiquitin ligase complex composed of, minimally, an E3 ubiquitin-protein ligase, protein sel-1 homolog 1 (SEL1L), derlin-2 (DERL2) and protein OS-9 (OS9) (Christianson et al. 2008, Bernasconi et al. 2008, Alcock & Swanton 2009; review Olzmann et al. 2013). The mechanism of translocation is unknown.
PMID: 23232094, 18417469, 19084021, 18264092
Leads on, in another pathway, to: ENGASE hydrolyses unfolded protein:(GlcNAc)2 (Man(9-5) (in N-glycan trimming in the ER and Calnexin/Calreticulin cycle); Deglycosylation complex hydrolyses N-glycans from unfolded glycoproteins (in N-glycan trimming in the ER and Calnexin/Calreticulin cycle)

Step 5. MAN1B1 hydrolyses 1,2-linked mannose (c branch)
Equation: (un)folded protein:(GlcNAc)2 (Man)9 + H2O -> Man + unfolded protein:(GlcNAc)2 (Man)8c
Takes place in: endoplasmic reticulum quality control compartment
Enzyme or catalyst: MAN1B1,EDEM2, mannosyl-oligosaccharide 1,2-alpha-mannosidase activity (EC 3.2.1.113)
The enzyme ER Man I can slowly trim up to four of the mannoses on the N-glycan on unfolded proteins accumulated in the ER. This step describes the removal of the mannose in the C position (Gonzalez et al. 1999, Karaveg et al. 2005, Avezov et al. 2008).
PMID: 15713668, 18003979, 10409699
Next: step 6
Leads on, in another pathway, to: Transport of glycoproteins with Man8 (or Man9) N-glycans to the Golgi (in Transport to the Golgi and subsequent modification)

Step 6. Re-addition of a glucose on the alpha 1,3 branch
Equation: unfolded protein:(GlcNAc)2 (Man)8b + DbGP -> DOLP + unfolded protein:(Glc)1 (GlcNAc)2 (Man)8b
Takes place in: endoplasmic reticulum quality control compartment
Enzyme or catalyst: UGGT1,2 [endoplasmic reticulum lumen], UDP-glucose:glycoprotein glucosyltransferase activity (EC 2.4.1)
The UDP-glucose:glycoprotein glucosyltransferases 1 and 2 (UGGT1 and 2) are able to distinguish proteins with minor folding defects in the ERQC and reglucosylate them, by transferring a glucose (from dolichyl beta-D-glucosyl phosphate, DbGP) onto the alpha 1,3 mannose of the b (or c, not shown here) branch (Arnold et al. 2000, Arnold et al. 2003). The major affinity of these enzymes for proteins with minor folding defects has been demonstrated, but the exact mechanism that enable them to distinguish proteins with major and minor defects is still unknown (Pearse et al. 2008).
Where:
  DbGP = dolichyl beta-D-glucosyl phosphate(1-)
  DOLP = dolichyl phosphate(2-)
  unfolded protein:(Glc)1 (GlcNAc)2 (Man)8b = complex of unfolded protein, (Glc)1 (GlcNAc)2 (Man)8b
  (Glc)1 (GlcNAc)2 (Man)8b = alpha-D-Glc-(1->3)-alpha-D-Man-(1->2)-alpha-D-Man-(1->2)-alpha-D-Man-(1->3)-[alpha-D-Man-(1->3)-[alpha-D-Man-(1->2)-alpha-D-Man-(1->6)]-alpha-D-Man-(1->6)]-beta-D-Man-(1->4)-beta-D-GlcNAc-(1->4)-D-GlcNAc
  UGGT1,2 = any of UGGT1, UGGT2
PMID: 10694380, 18426978, 12913004
Next: step 7

Step 7. Glycoproteins with lesser folding defects get transported back to the ER and the CNX/CRT complex
Equation: unfolded protein:(Glc)1 (GlcNAc)2 (Man)9 [endoplasmic reticulum quality control compartment] -> unfolded protein:(Glc)1 (GlcNAc)2 (Man)9 (Asn)1 [endoplasmic reticulum lumen]
Glycoproteins with lesser folding defects get transported back to the ER and the CNX/CRT complex (Lederkremer, 2009).
Where:
  unfolded protein:(Glc)1 (GlcNAc)2 (Man)9 = complex of (Glc)1 (GlcNAc)2 (Man)9, unfolded protein
  (Glc)1 (GlcNAc)2 (Man)9 = N-{alpha-Glc-(1->3)-alpha-Man-(1->2)-alpha-Man-(1->2)-alpha-Man-(1->3)-[alpha-Man-(1->2)-alpha-Man-(1->3)-[alpha-Man-(1->2)-alpha-Man-(1->6)]-alpha-Man-(1->6)]-beta-Man-(1->4)-beta-GlcNAc-(1->4)-beta-GlcNAc}-L-Asn residue
  unfolded protein:(Glc)1 (GlcNAc)2 (Man)9 (Asn)1 = complex of unfolded protein, (Glc)1 (GlcNAc)2 (Man)9
PMID: 19616933
Leads on, in another pathway, to: Binding of calnexin/calreticulin to the unfolded protein (in Calnexin/calreticulin cycle)

Step 8. Trimming of the first mannose on the A branch
Equation: (un)folded protein:(GlcNAc)2 (Man)9 + H2O -> Man + unfolded protein:(GlcNAc)2 (Man)8a
Takes place in: endoplasmic reticulum quality control compartment
Enzyme or catalyst: MAN1B1,EDEM2, mannosyl-oligosaccharide 1,2-alpha-mannosidase activity (EC 3.2.1.113)
The enzyme ER Man I can slowly trim up to four of the mannoses on the N-glycan on unfolded proteins accumulated in the ER. This step describes the removal of the mannose in the A position (Hirao et al, 2006; Frenkel et al, 2003).
PMID: 15713668, 18003979, 10409699
Next: step 9
Leads on, in another pathway, to: Transport of glycoproteins with Man8 (or Man9) N-glycans to the Golgi (in Transport to the Golgi and subsequent modification)

Step 9. Trimming of the second mannose on the A branch
Equation: H2O + unfolded protein:(GlcNAc)2 (Man)8a -> Man + unfolded protein:(GlcNAc)2 (Man)7aa
Takes place in: endoplasmic reticulum quality control compartment
Enzyme or catalyst: MAN1B1,EDEM2, mannosyl-oligosaccharide 1,2-alpha-mannosidase activity (EC 3.2.1.113)
Removal of the second mannose on the alpha 1,3 branch (Frenzel Z et al, 2003).
Where:
  unfolded protein:(GlcNAc)2 (Man)7aa = complex of (GlcNAc)2 (Man)7aa, unfolded protein
  (GlcNAc)2 (Man)7aa = N(4)-{alpha-D-Man-(1->3)-[alpha-D-Man-(1->2)-alpha-D-Man-(1->3)-[alpha-D-Man-(1->2)-alpha-D-Man-(1->6)]-alpha-D-Man-(1->6)]-beta-D-Man-(1->4)-beta-D-GlcNAc-(1->4)-beta-D-GlcNAc}-Asn residue
PMID: 15713668, 18003979, 10409699

Genes (21): AMFR, DERL2, EDEM1, EDEM2, EDEM3, MAN1B1, MARCHF6, OS9, RNF103, RNF139, RNF185, RNF5, RPS27A, SEL1L, SYVN1, TRIM13, UBA52, UBB, UBC, UGGT1, UGGT2